# 3,5,7,11,13,15-Heptaoxo-9-hydroxy-heptadecanoyl-[acp]
KEGG compound C12358

## Properties
  Formula: C17H21O8SR

## Classification
  Lipids > FA  Fatty acyls > FA07 Fatty esters > FA0706 Fatty acyl ACPs

## Cross-references
  PubChem: 582748
  ChEBI: 31091
